10-methoxy-2,2-dimethyl-2,6-dihydropyrano(3,2-c)quinolin-5-one
Homo sapiens, Comparative Toxicogenomics Database, MeSH C554291

10-methoxy-2,2-dimethyl-2,6-dihydropyrano(3,2-c)quinolin-5-one affects the localization of protein:
- BAX, BID, CYCS, DIABLO (PMID 20833157)

10-methoxy-2,2-dimethyl-2,6-dihydropyrano(3,2-c)quinolin-5-one results in decreased expression of protein:
- BCL2, BCL2L1, XIAP (PMID 20833157)

10-methoxy-2,2-dimethyl-2,6-dihydropyrano(3,2-c)quinolin-5-one affects the localization of protein alternative form:
- BID (PMID 20833157)

10-methoxy-2,2-dimethyl-2,6-dihydropyrano(3,2-c)quinolin-5-one results in increased cleavage of protein:
- PARP1 (PMID 20833157)

Interactions in context:
- CASP8 protein affects the susceptibility to [10-methoxy-2,2-dimethyl-2,6-dihydropyrano(3,2-c)quinolin-5-one results in decreased expression of BCL2 protein] (PMID 20833157)
- CASP8 protein affects the susceptibility to [10-methoxy-2,2-dimethyl-2,6-dihydropyrano(3,2-c)quinolin-5-one results in decreased expression of BCL2L1 protein] (PMID 20833157)
- CASP8 protein affects the susceptibility to [10-methoxy-2,2-dimethyl-2,6-dihydropyrano(3,2-c)quinolin-5-one affects the localization of BID protein alternative form] (PMID 20833157)
- 10-methoxy-2,2-dimethyl-2,6-dihydropyrano(3,2-c)quinolin-5-one inhibits the reaction [XIAP protein binds to CASP3 protein] (PMID 20833157)
- 10-methoxy-2,2-dimethyl-2,6-dihydropyrano(3,2-c)quinolin-5-one results in increased activity of and results in increased cleavage of CASP3 protein (PMID 20833157)
- [benzoylcarbonyl-aspartyl-glutamyl-valyl-aspartyl-fluoromethyl ketone results in decreased activity of CASP3 protein] which results in decreased susceptibility to 10-methoxy-2,2-dimethyl-2,6-dihydropyrano(3,2-c)quinolin-5-one (PMID 20833157)
- CASP8 protein affects the susceptibility to [10-methoxy-2,2-dimethyl-2,6-dihydropyrano(3,2-c)quinolin-5-one results in increased activity of CASP3 protein] (PMID 20833157)
- 10-methoxy-2,2-dimethyl-2,6-dihydropyrano(3,2-c)quinolin-5-one inhibits the reaction [FADD protein binds to CASP8 protein] (PMID 20833157)
- 10-methoxy-2,2-dimethyl-2,6-dihydropyrano(3,2-c)quinolin-5-one results in increased activity of and results in increased cleavage of CASP8 protein (PMID 20833157)
- CASP8 protein affects the susceptibility to 10-methoxy-2,2-dimethyl-2,6-dihydropyrano(3,2-c)quinolin-5-one (PMID 20833157)
- CASP8 protein affects the susceptibility to [10-methoxy-2,2-dimethyl-2,6-dihydropyrano(3,2-c)quinolin-5-one results in increased activity of CASP9 protein] (PMID 20833157)
- 10-methoxy-2,2-dimethyl-2,6-dihydropyrano(3,2-c)quinolin-5-one inhibits the reaction [XIAP protein binds to CASP9 protein] (PMID 20833157)
- 10-methoxy-2,2-dimethyl-2,6-dihydropyrano(3,2-c)quinolin-5-one results in increased activity of and results in increased cleavage of CASP9 protein (PMID 20833157)
- [benzyloxycarbonyl-leucyl-glutamyl-histidyl-aspartic acid fluoromethyl ketone results in decreased activity of CASP9 protein] which results in decreased susceptibility to 10-methoxy-2,2-dimethyl-2,6-dihydropyrano(3,2-c)quinolin-5-one (PMID 20833157)
- 10-methoxy-2,2-dimethyl-2,6-dihydropyrano(3,2-c)quinolin-5-one promotes the reaction [XIAP protein binds to DIABLO protein] (PMID 20833157)
- 10-methoxy-2,2-dimethyl-2,6-dihydropyrano(3,2-c)quinolin-5-one inhibits the reaction [FAS protein binds to FASLG protein] (PMID 20833157)
